Casini2022 - genome scale metabolic model (iMTD22IC) of Methanothermobacter thermautotrophicus Delta H (BioModels MODEL2211290001): genome-scale metabolic model of Methanothermobacter thermautotrophicus str. Delta H
This model is described in these articles:
Casini, I., McCubbin, T., Esquivel-Elizondo, S., Luque, G.G., Evseeva, D., Fink, C., Beblawy, S., Youngblut, N.D., Aristilde, L., Huson, D., Drager, A., Ley, R., Marcellin, E., Angenent, L.T., Molitor, B. 2023. An integrated systems biology approach reveals differences in formate metabolism in the genus Methanothermobacter. Iscience, 26(10).
Casini, I., McCubbin, T., Esquivel-Elizondo, S., Luque, G.G., Evseeva, D., Fink, C., Beblawy, S., Youngblut, N.D., Aristilde, L., Huson, D., Drager, A., Ley, R., Marcellin, E., Angenent, L.T., Molitor, B. 2022. An integrated systems-biology platform for power-to-gas technology. bioRxiv, 2022.12.30.522236.
Methanogenesis allows methanogenic archaea (methanogens) to generate cellular energy for their growth while producing methane. Hydrogenotrophic methanogens thrive on carbon dioxide and molecular hydrogen as sole carbon and energy sources. Thermophilic and hydrogenotrophic Methanothermobacter spp. have been recognized as robust biocatalysts for a circular carbon economy and are now applied in power-to-gas technology. Here, we generated the first manually curated genome-scale metabolic reconstruction for three Methanothermobacter spp.. We investigated differences in growth performance of three wild-type strains and one genetically engineered strain in two independent chemostat bioreactor experiments, first, with molecular hydrogen and carbon dioxide, and second, with sodium formate. In the first experiment, we found the highest methane production rate for Methanothermobacter thermautotrophicus ΔH, while Methanothermobacter marburgensis Marburg reached the highest biomass growth rate. Transcriptomics and proteomics data sets from these steady-state bioreactors, in combination with the implementation of a pan-model that contains combined reactions from all three microbes, allowed us to perform an interspecies comparison. While the observed differences in the growth behavior cannot be fully explained, the comparison enabled us to identify crucial differences in growth-related pathways such as formate anabolism. In the second experiment, we found stable growth with a M. thermautotr

The model has 619 reactions, 555 metabolites and 526 genes. Metabolites by compartment: cytosol 507, extracellular 48.

Subsystems (reactions, genes):
- Exchange and demand reactions: 46, 0
- Pyrimidine Biosynthesis: 42, 22
- Purine Biosynthesis: 28, 23
- Transport reaction: 23, 8
- Methanogenesis: Methanopterin: 22, 10
- Methanogenesis: B12 cofactor synthesis: 21, 20
- NAD/NADP biosynthesis: 21, 11
- Sugar Biosynthesis: 16, 13
- Methanogenesis: Ion transport systems: 13, 32
- Methanogenesis: Coenzyme B: 12, 4
- Gluconeogenesis: 11, 10
- Amino Acids (Histidine): 11, 11
- Pseudo reaction: 11, 0
- Methanogenesis: CO2 reduction to methane: 10, 43
- Riboflavin biosynthesis: 10, 8
- Amino Acids (Tryptophan): 10, 13
- Lipid Biosynthesis (Phospholipid): 10, 8
- Porphyrin and chlorophyll metabolism: 9, 8
- Methanogenesis: Coenzyme F420: 9, 8
- Small molecular reactions: 9, 7
- Lipid Biosynthesis (Tetraethers): 9, 0
- Methanogenesis: Methanofuran: 8, 6
- Amino Acids (Arginine): 8, 7
- Amino Acids (Phenylalanine, tyrosine and tryptophan), Chorismate biosynthesis II: 8, 7
- Purine Biosynthesis (Guanine): 8, 8
- Purine Biosynthesis (Adenine): 8, 9
- Isoprenoid Biosynthesis, Lipid Biosynthesis: 8, 6
- Biomass Reaction: 8, 0
- Amino Acids (Lysine): 7, 5
- Methionine Salvage Pathway, Amino Acids (Methionine, Homocysteine): 7, 5
- Thiamine Biosynthesis: 7, 6
- Citrate Cycle (TCA), Pyruvate Metabolism: 6, 15
- Amino Acids (Valine): 6, 9
- Amino Acids (Leucine): 6, 5
- Biotin biosynthesis: 6, 4
- Methanogenesis: H2 Activation: 5, 50
- Methanogenesis: Coenzyme M: 5, 7
- CoA Biosynthesis, phosphopantothenate biosynthesis III: 5, 3
- Pseudomurein biosynthesis: 5, 15
- PreQ0/PreQ1: 5, 7
- Methanogenesis: Molybdopterin biosynthesis: 4, 4
- Coenzyme F430 synthesis: 4, 5
- Methanogenesis: Coenzyme B, Lysine Biosynthesis: 4, 4
- F390: 4, 1
- CoA Biosynthesis: 4, 3
- Amino Acids (Isoleucine II): 4, 4
- Amino Acids (Isoleucine): 4, 6
- Amino Acids (Histidine), PPP (Ribulose Monophosphate): 4, 5
- Amino Acids (Threonine): 4, 3
- Amino Acids (Phenylalanine): 4, 6
- Amino Acids (Tyrosine): 4, 6
- Lipid Biosynthesis: 4, 4
- Lipid Biosynthesis (Glycolipid): 4, 0
- Sugar Biosynthesis (dTDP-L-rhamnose biosynthesis): 4, 5
- PPP: 3, 2
- Amino Acids (Isoleucine IV): 3, 4
- Amino Acids (Serine): 3, 3
- Amino Acids (Cysteine): 3, 3
- Small molecular reactions (sulfur): 3, 2
- Oxidative stress response, F420 dependent Oxidoreductase: 3, 5
- Mevalonate Biosynthesis, Lipid Biosynthesis: 3, 3
- Methanogenesis: Transport reaction: 3, 0
- Methanogenesis: ADP phosphorylation via the Na+-motive force: 2, 11
- Methanogenesis: Molybdenum cofactor biosynthesis: 2, 6
- Citrate Cycle (TCA): 2, 6
- Pyruvate Metabolism, Citrate Cycle (TCA): 2, 3
- Gluconeogenesis, PPP: 2, 2
- Amino Acids (Lysine, Homoserine): 2, 2
- Biomass (other): 2, 2
- Amino Acids (Proline): 2, 2
- Amino Acids (Homoserine, Threonine): 2, 2
- Amino Acids (Homoserine): 2, 2
- Amino Acids (Phenylalanine, tyrosine and tryptophan), 3-dehydroquinate biosynthesis II: 2, 1
- Amino Acids (Glutamate): 2, 7
- Purine Biosynthesis (Salvage): 2, 2
- Purine Biosynthesis, Pyruvate Metabolism: 2, 4
- Oxidative stress response: 2, 2
- Glycerol-1-Phosphate Biosynthesis, Lipid Biosynthesis: 2, 1
- Carotenoid Biosynthesis: 2, 1
- Methanogenesis: NiFe center synthesis, Arginine Biosynthesis, Pyrimidine Biosynthesis: 1, 2
- Methanogenesis: FeS-centers of hydrogenases, Fmd, Fwd, Hdr and ferredoxins synthesis: 1, 1
- Acetyl-CoA pathway: 1, 1
- Formate: 1, 2
- Gluconeogenesis, 3-dehydroquinate biosynthesis II: 1, 1
- Amino Acids (Asparagine, Glutamine): 1, 2
- Amino Acids (Asparagine): 1, 1
- Amino Acids (Glutamine): 1, 1
- Amino Acids (Glycine): 1, 1
- Amino Acids decomposition: 1, 1
- Amino Acids (Methionine, Homocysteine): 1, 2
- Amino Acids (Methionine): 1, 1
- Methanogenesis: Methanopterin (precursor): 1, 1
- Amino Acids (Phenylalanine, Tyrosine): 1, 1
- Amino Acids (Alanine): 1, 1
- Oxidative stress response; Small molecular reactions: 1, 1
- Formaldehyde degradation: 1, 1
- Purine Biosynthesis (Xanthosine): 1, 1
- Glycerol-3-Phosphate Biosynthesis, Lipid Biosynthesis: 1, 1
- myo-inositol 1-phosphate biosynthesis, Lipid Biosynthesis: 1, 1
- Lipid Biosynthesis (Glycolipid), Pseudo reaction: 1, 0
- Vitamin B6: 1, 2
- Small-Molecule Reaction, NAD/NADP biosynthesis: 1, 0
- Nitrogen fixation: 1, 3
- Disconnected: 1, 1
- Methanogenesis: Formate: 1, 2

Biomass reaction protein synthesis biomass rxn (DH): 0.8182 L-Alanine + 0.4712 L-Arginine + 0.4394 L-Aspartate + 0.417 L-Asparagine + 0.1431 L-Cysteine + 0.5363 L-Glutamate + 0.3979 L-Glutamine + 0.8988 Glycine + 0.192 L-Histidine, glyoxaline-5-alanine + 0.5372 L-Isoleucine, 2-Amino-3-methylvaleric acid + 0.8065 L-Leucine + 0.5829 L-Lysine, 2,6-Diaminohexanoic acid + 0.2426 L-Methionine + 0.3391 L-Phenylalanine + 0.3685 L-Proline + 0.4517 L-Serine + 0.4574 L-Threonine + 0.0842 L-Tryptophan + 0.2674 L-Tyrosine + 0.6883 L-Valine + 39.5203 ATP + 39.5203 water => Protein (biomass rxn) + 39.5203 ADP + 39.5203 Phosphate + 39.5203 Intracellular proton, H+_c

Biomass reaction dna synthesis biomass rxn (DH): 0.8205 dATP, 2'-Deoxyadenosine 5'-triphosphate, Deoxyadenosine 5'-triphosphate, Deoxyadenosine triphosphate + 0.8205 dTTP, Deoxythymidine triphosphate, Deoxythymidine 5'-triphosphate, TTP + 0.8042 dGTP, 2'-Deoxyguanosine 5'-triphosphate, Deoxyguanosine 5'-triphosphate, Deoxyguanosine triphosphate + 0.8042 dCTP, Deoxycytidine 5'-triphosphate, Deoxycytidine triphosphate, 2'-Deoxycytidine 5'-triphosphate + 4.4355 ATP + 4.4355 water => 4.4355 ADP + 4.4355 Phosphate + 4.4355 Intracellular proton, H+_c + 3.2494 Diphosphate + DNA (biomass rxn)